EC 2.4.1.123, inositol 3-alpha-galactosyltransferase (SABIO-RK enzyme)
Other names: GolS; UDP-galactose:myo-inositol 3-alpha-D-galactosyltransferase; UDP-D-galactose:inositol galactosyltransferase; UDP-galactose:myo-inositol 1-alpha-D-galactosyltransferase; UDPgalactose:myo-inositol 1-alpha-D-galactosyltransferase; galactinol synthase; inositol 1-alpha-galactosyltransferase; uridine diphosphogalactose-inositol galactosyltransferase
Class: Transferases > Glycosyltransferases > Hexosyltransferases

Reactions measured:
- UDPgalactose + myo-Inositol <-> UDP + 1-alpha-D-Galactosyl-myo-inositol